Caption: The designed 1,2,4-butanetriol (BT) biosynthetic pathway from malate were divided into two modules at the junction of 2,4-dihydroxybutyrate (DHB). In module 1, one of the terminal carboxyl groups of malate was firstly activated with CoA and then reduced to an aldehyde group, and then further reduced to a hydroxyl group, to yield DHB. Similarly, the other terminal carboxyl group of DHB was reduced to a hydroxyl group to yield the final product BT in module 2. The standard Gibbs free energy change of every reaction (reaction delta G) was shown in the left designed pathway, which was the difference of standard Gibbs free energy of formation (formation delta G) between products and substrates in the right every equation. This artificial six-step pathway was thermodynamically feasible as the sum of reaction delta G from six reactions was negative (−15 kcal/mol).
Paper: Design and Construction of a Non-Natural Malate to 1,2,4-Butanetriol Pathway Creates Possibility to Produce 1,2,4-Butanetriol from Glucose. Xinghua Li, et al. Sci Rep. 2014;4:5541. PMC5381613, F1
Pathway figure: Design and Construction of a Non-Natural Malate to 1,2,4-Butanetriol Pathway Creates Possibility to Produce 1,2,4-Butanetriol from Glucose
